GET4 (Homo sapiens): relations recorded in Comparative Toxicogenomics Database

GET4 is affected by 2,2',4,4'-Tetrabromodiphenyl ether [PMID 31675489]; 2,4-dibromophenyl 2,4,6-tribromophenyl ether [PMID 31675489]; 3,3',5,5'-tetrabromobisphenol A [PMID 31675489]; 4,4'-sulfonyldiphenol [PMID 31601247]; Arsenic [PMID 25304211]; Lactic Acid [PMID 30851411]; Licochalcone B [PMID 33647349]; N(alpha)-methyl-L-tryptophan [PMID 31054353]; aflatoxin B1 [PMID 32234424]; aristolochic acid A [PMID 33212167]; benzo[a]pyrene [PMID 27901495]; cisplatin [PMID 27392435]; decabromodiphenyl ether [PMID 31675489]; ivermectin [PMID 32959892]; lead(0) [PMID 19921347]; methyl methanesulfonate [PMID 23649840]; ozone [PMID 35430440]; valproic acid [PMID 17963808, 25979313].